Signal pathway integration that regulates Hsp90 expression
Regulatory Mechanisms of Hsp90. Chrisostomos Prodromou. Biochem Mol Biol J. 2017 Jan 30;3(1):2. PMC5346293, F2

Signal pathway integration that regulates Hsp90 expression. Known signaling pathways that affect expression of Hsp90 and various scenarios for binding. Not shown is the co-activator Daxx, which is known to promote HSF1 activation. []. The blue rectangles represent the Hsp90 promotor regions upon which various combinations of transcription factors operate. STAT1 may function independently of HSF1 or with STAT3. IFN-γ, interferon-γ; IL-R, interleukin receptor; JAK, Janus kinase; MAPK, mitogen-activated protein kinase.

Candidate Homo sapiens genes, from OCR of the figure and alias matching: STAT1, STAT3, STRAP, HSF1
